Pathway figure: Simplified model for the intersection of signaling pathways regulating protein synthesis and degradation
Paper: Intracellular signaling pathways regulating net protein balance following diaphragm muscle denervation. Heather M. Argadine, et al. Am J Physiol Cell Physiol. 2011 Feb;300(2):C318-C327. PMC3043627, F1
Possible Homo sapiens genes, matched automatically to the figure's text: GSK3B, MTOR, EIF4E

Caption: Simplified model for the intersection of signaling pathways regulating protein synthesis and degradation. Arrows indicate activating events, whereas perpendicular lines indicate inhibitory events. The solid lines represent direct activation. The dashed lines represent indirect activation, whereby intermediate steps are involved but are not specified in this schematic. Protein synthesis is regulated by protein kinase B (Akt), p44/42 MAPK (ERK½), and AMP-activated protein kinase (AMPK), leading to activation of the downstream targets mammalian target of rapamycin (mTOR), glycogen synthase kinase-3β (GSK3β), MAPK-interacting kinases ½ (MNK½), p70S6 kinase (p70S6K), eIF4E-binding protein 1 (4EBP1), and eukaryotic initiation factors 2B and 4E (eIF2B and eIF4E). Conversely, Akt is responsible for the phosphorylation status of forkhead box protein (FoxO). If FoxO is phosphorylated by Akt, it leaves the nucleus and becomes inactive, thus preventing protein degradation. If Akt activity is suppressed, FoxO becomes dephosphorylated, translocates to the nucleus, and exerts its transcriptional effects on atrogenes to induce protein degradation through the ubiquitin/proteasome pathway. PI3K, phosphoinositide 3-kinase.
